benzyloxyaspartate
Rattus norvegicus, Comparative Toxicogenomics Database, MeSH C120673

Effects on cell and tissue processes:
- bafilomycin A1 promotes the reaction [lappaconitine inhibits the reaction [benzyloxyaspartate promotes the reaction [4-Aminopyridine results in increased glutamate secretion]]], in Cerebral Cortex, Synaptosomes (PMID 35643327)
- benzyloxyaspartate promotes the reaction [[4-Aminopyridine co-treated with Calcium Chloride] results in increased glutamate secretion], in Cerebral Cortex, Synaptosomes (PMID 33621091)
- benzyloxyaspartate promotes the reaction [4-Aminopyridine results in increased glutamate secretion], in Cerebral Cortex, Synaptosomes (PMID 35643327)
- lappaconitine inhibits the reaction [benzyloxyaspartate promotes the reaction [4-Aminopyridine results in increased glutamate secretion]], in Cerebral Cortex, Synaptosomes (PMID 35643327)
- typhaneoside inhibits the reaction [benzyloxyaspartate promotes the reaction [[4-Aminopyridine co-treated with Calcium Chloride] results in increased glutamate secretion]], in Cerebral Cortex, Synaptosomes (PMID 33621091)
- benzyloxyaspartate promotes the reaction [4-Aminopyridine results in increased positive regulation of glutamate secretion, neurotransmission], in Hippocampus, Synaptosomes (PMID 31264847)
- cycloheterophyllin inhibits the reaction [benzyloxyaspartate promotes the reaction [4-Aminopyridine results in increased positive regulation of glutamate secretion, neurotransmission]], in Hippocampus, Synaptosomes (PMID 31264847)
